pathway: Starch and sucrose metabolism

ModelSEED model template for fungi. Each reaction is followed by the functional roles that bring it into a model.

H2O + Maltose => 2 D-Glucose (rxn00022; conditional)
  requires: Oligo-1,6-glucosidase (EC 3.2.1.10) OR Alpha-glucosidase (EC 3.2.1.20) OR Maltodextrin glucosidase (EC 3.2.1.20)
D-Glucose + ADPglucose <=> ADP + H+ + TRHL (rxn13954; conditional)
H2O + TRHL <=> 2 D-Glucose (rxn00007; conditional)
  requires: Trehalase (EC 3.2.1.28) OR Cytoplasmic trehalase (EC 3.2.1.28)
Phosphate + Maltose <=> D-Glucose + beta-D-Glucose 1-phosphate (rxn01132; conditional)
  requires: Trehalose phosphorylase (EC 2.4.1.64) AND Maltose phosphorylase (EC 2.4.1.8)
beta-D-Glucose 1-phosphate <=> beta-D-Glucose 6-phosphate (rxn01967; conditional)
  requires: Beta-phosphoglucomutase (EC 5.4.2.6) OR beta-phosphoglucomutase (EC 5.4.2.6)
H2O + UDP-glucose => 2 H+ + Glucose-1-phosphate + UMP (rxn00212; conditional)
  requires: UDP-sugar hydrolase (EC 3.6.1.45) OR UDP-sugar diphosphatase (EC 3.6.1.45)
ATP + H+ + Glucose-1-phosphate <=> ADP + alpha-D-glucose-1,6-biphosphate (rxn00696; conditional)
UDP-glucose + D-fructose-6-phosphate <=> UDP + H+ + 6-Phosphosucrose (rxn00553; conditional)
H2O + 6-Phosphosucrose <=> Phosphate + Sucrose (rxn00578; conditional)
Phosphate + Sucrose <=> D-Fructose + Glucose-1-phosphate (rxn00577; conditional)
  requires: Sucrose phosphorylase (EC 2.4.1.7)
UDP-glucose + D-Fructose <=> UDP + H+ + Sucrose (rxn00579; conditional)
FAD + Sucrose <=> FADH2 + 3-Ketosucrose (rxn00580; conditional)
  requires: glucoside 3-dehydrogenase (EC 1.1.99.13)
H2O + ADPglucose <=> AMP + 2 H+ + Glucose-1-phosphate (rxn00697; conditional)
2 H+ + 2 Glucose-1-phosphate <=> D-Glucose + alpha-D-glucose-1,6-biphosphate (rxn00705; conditional)
H2O + Celloheptaose <=> D-Glucose + Cellohexaose (rxn03487; conditional)
H2O + Cellohexaose <=> D-Glucose + Cellopentaose (rxn03488; conditional)
H2O + Cellopentaose <=> D-Glucose + Cellotetraose (rxn02696; conditional)
H2O + Cellotetraose <=> D-Glucose + Cellotriose (rxn02695; conditional)
H2O + Cellotriose <=> D-Glucose + CELB (rxn01051; conditional)
H2O + CELB => 2 beta-D-Glucose (rxn00020; conditional)
  requires: Beta-glucosidase (EC 3.2.1.21) OR Periplasmic beta-glucosidase (EC 3.2.1.21)
H2O + GDP-glucose <=> 2 H+ + Glucose-1-phosphate + GMP (rxn00919; conditional)
H+ + Glucose-1-phosphate + 1,3-Bisphospho-D-glycerate <=> 3-Phosphoglycerate + alpha-D-glucose-1,6-biphosphate (rxn01215; conditional)
Maltose <=> TRHL (rxn01134; conditional)
  requires: Trehalose synthase (EC 5.4.99.16)
Phosphate + TRHL <=> D-Glucose + beta-D-Glucose 1-phosphate (rxn01966; conditional)
  requires: Trehalose phosphorylase (EC 2.4.1.64) AND Maltose phosphorylase (EC 2.4.1.8)
H2O + Trehalose 6-phosphate <=> D-Glucose + D-glucose-6-phosphate (rxn00606; conditional)
  requires: Trehalose-6-phosphate hydrolase (EC 3.2.1.93)
Phosphate + CELB <=> D-Glucose + Glucose-1-phosphate (rxn00698; conditional)
H2O + Starch <=> D-Glucose + Amylose (rxn06094; conditional)
Phosphate + Starch <=> Glucose-1-phosphate + Amylose (rxn06096; conditional)
H2O + Cyclomaltodextrin <=> Maltodextrin (rxn06316; conditional)
Maltose + Protein N-pros-phosphohistidine <=> maltose-6-phosphate + Protein histidine (rxn06592; conditional)
H2O + maltose-6-phosphate => D-Glucose + D-glucose-6-phosphate (rxn00607; conditional)
  requires: Maltose-6'-phosphate glucosidase (EC 3.2.1.122)
H2O + CELB => 2 D-Glucose (rxn00222; conditional)
  requires: Beta-glucosidase (EC 3.2.1.21)
H2O + Trehalose 6-phosphate => Phosphate + TRHL (rxn02004; conditional)
  requires: Trehalose-6-phosphate phosphatase (EC 3.1.3.12)
TRHL + Protein N-pros-phosphohistidine <=> Trehalose 6-phosphate + Protein histidine (rxn11965; conditional)
H2O + 6-Phosphosucrose <=> D-glucose-6-phosphate + D-Fructose (rxn02760; conditional)
  requires: Sucrose-6-phosphate hydrolase (EC 3.2.1.B3)
Sucrose + Protein N-pros-phosphohistidine <=> 6-Phosphosucrose + Protein histidine (rxn05899; conditional)
UDP-glucose + ROH <=> UDP + H+ + D-Glucoside (rxn06402; conditional)
H2O + D-Glucoside <=> D-Glucose + ROH (rxn06403; conditional)